Pathway figure: Chronic hypoxia of high-altitude residence switches vasodilatory pathways in MA from pregnant women
Paper: High Altitude Reduces NO-dependent Myometrial Artery Vasodilator Response During Pregnancy. Ramón A. Lorca, et al. Hypertension. ;73(6):1319-1326. PMC6506366, Figure 5

Caption: At low altitude, MA are vasodilated by acetylcholine (ACh) and bradykinin (BK) acting largely through endothelial cell (EC)-dependent mechanisms. ACh and BK activate endothelial nitric oxide (NO) synthase (eNOS) by phosphorylation of Ser-1177 to produce NO, which diffuses to the smooth muscle cells (SMC) where it activates soluble guanylate cyclase (sGC) to increase cyclic GMP (cGMP) levels, and in turn, promote protein kinase G (PKG) activity, relaxation of the SMC and vasodilation of the MA. BK also acts through an unknown, largely endothelium-independent mechanism to induce relaxation of SMC. At high altitude, even though basal Ser-1177 phosphorylation of eNOS remains unchanged, decreased vasodilator response to the NO donor SNP suggests that the activation of the downstream NO pathway (i.e., sGC-cGMP-PKG) is reduced and thereby impairs ACh vasodilation of MA. Conversely, BK vasodilates MA at high altitude partially by activating cyclooxygenase (COX)-dependent production of prostaglandins (PGs), but also by two other putative mechanisms: an endothelium-dependent (likely endothelial-derived hyperpolarizing factor, EDHF) and an unknown, largely endothelium-independent mechanism. Other abbreviations: mAChR, muscarinic ACh receptor; B1/2, bradykinin receptor B1 or B2; L-arg, L-arginine, GTP, guanosine triphosphate; AA, arachidonic acid.
